An enzyme

Reaction
  hydroxylamine + H2O + 4 ferricytochrome c = nitrite + 4 ferrocytochrome c + 5 H+

Reactions in KEGG
  Hydroxylamine + H2O + 4 Ferricytochrome c <=> Nitrite + 4 Ferrocytochrome c + 5 H+ (R10164)

Substrates
  hydroxylamine; H2O; ferricytochrome c

Products
  nitrite; ferrocytochrome c; H+

Pathways
  Nitrogen metabolism (map00910)
  Metabolic pathways (map01100)
  Microbial metabolism in diverse environments (map01120)
  Nitrogen cycle (map01310)

Name of this enzyme: hydroxylamine dehydrogenase
EC 1.7.2.6
Class: Oxidoreductases > Acting on other nitrogenous compounds as donors > With a cytochrome as acceptor
Systematic name: hydroxylamine:ferricytochrome-c oxidoreductase (nitrite-forming)
Also called: HAO (ambiguous); hydroxylamine oxidoreductase (ambiguous); hydroxylamine oxidase (misleading)

Comment
  The enzymes from the nitrifying bacterium Nitrosomonas europaea [1,4] and the methylotrophic bacterium Methylococcus capsulatus [5] are hemoproteins with seven c-type hemes and one specialized P-460-type heme per subunit. The enzyme converts hydroxylamine to nitrite via an enzyme-bound nitroxyl intermediate [3]. While nitrite is the main product, the enzyme from Nitrosomonas europaea can also produce nitric oxide by catalysing the activity of EC 1.7.2.9, hydroxylamine oxidase [2].

Orthologs
  hydroxylamine dehydrogenase (hao, K10535)

History
  EC 1.7.2.6 created 1972 as EC 1.7.3.4, part transferred 2012 to EC 1.7.2.6, modifed 2021, modified 2021

References
  Rees MK. Studies of the hydroxylamine metabolism of Nitrosomonas europaea. I. Purification of hydroxylamine oxidase. Biochemistry 7:353-66 (1968) PMID:5758552
  Hooper AB and Terry KR. Hydroxylamine oxidoreductase of Nitrosomonas. Production of nitric oxide from hydroxylamine. Biochim Biophys Acta 571:12-20 (1979) PMID:497235
  Hooper AB and Balny C. Reaction of oxygen with hydroxylamine oxidoreductase of Nitrosomonas: fast kinetics. FEBS Lett 144:299-303 (1982) PMID:7117545
  Lipscomb JD and Hooper AB. Resolution of multiple heme centers of hydroxylamine oxidoreductase from Nitrosomonas. 1. Electron paramagnetic resonance spectroscopy. Biochemistry 21:3965-72 (1982) PMID:6289867
  Poret-Peterson AT et al. Transcription of nitrification genes by the methane-oxidizing bacterium, Methylococcus capsulatus strain Bath. ISME J 2:1213-20 (2008) PMID:18650926
